3-oxo-5alpha-steroid:NADP+ Delta4-oxidoreductase
KEGG reaction R13214

## Equation
3-Oxo-5alpha-steroid + NADP+ <=> 3-Oxo-Delta4-steroid + NADPH + H+

## Compounds
NADPH (C00005, C21H30N7O17P3)
NADP+ (C00006, C21H29N7O17P3)
H+ (C00080, H)
3-Oxo-Delta4-steroid (C00619, C19H28O)
3-Oxo-5alpha-steroid (C02940, C19H30O)

## Substrate-product pairs
3-Oxo-Delta4-steroid / 3-Oxo-5alpha-steroid (RC00145)

## Enzymes
1.3.1.31 2-enoate reductase (EC 1.3.1.22)

## Comment
general reaction
